Curated chemical-gene interactions, Comparative Toxicogenomics Database
Organism: Mus musculus

The compound results in increased expression of protein:
- Tyr (PMID 3127403)

Interactions in context:
- Estradiol inhibits the reaction [the compound results in increased expression of TYR protein] (PMID 3127403)
- Estriol inhibits the reaction [the compound results in increased expression of TYR protein] (PMID 3127403)

Effects on cell and tissue processes:
- [Podophyllotoxin affects heterocycle metabolic process] which results in increased abundance of the compound, in Heart (PMID 39706312)

Compound: imidazole (MeSH C029899)
